Pharmacological interventions against necroptosis in pneumonia
Necroptosis in Pneumonia: Therapeutic Strategies and Future Perspectives. Xiuzhen Mei, et al. Viruses. 2024 Jan;16(1). PMC10818625, F2

Pharmacological interventions against necroptosis in pneumonia. Cell necroptosis can be modulated by different drugs. Chemically synthesized drugs Necrostatin-1 (Nec-1), SZM-1209, HG-9-91-01, Cis-sulfonatequinacrine (CIS) and Necrosulfonamide (NSA) can inhibit RIPK1 or RIPK3 or MLKL in the necroptosis signaling pathway, thereby preventing cell necroptosis. A variety of natural products also have the effect of inhibiting cell necroptosis. Acteoside (AC) inhibits cell necroptosis by preventing the release of TNF-α. Ursolicacid (UA) can not only inhibit the production of TNFR at the transcriptional level, but also prevent the release of TNF-α, exerting a necroptosis inhibitory effect. Crocetin and apigenin inhibit cell necroptosis by inhibiting the transcription of TNFR and TNF-α respectively. 6E11 selectively inhibits RIPK1 thereby blocking the necroptosis pathway activated by TRAIL or TNF-α. Aloperine (Alo) inhibits cell necroptosis by reducing TLR4 levels and blocking the TRIF/RIPK3/MLKL signaling pathway

Possible Homo sapiens genes, matched automatically to the figure's text: FAS, RIPK1, RIPK3, MLKL, TLR4
